Drug: Zifrosilone (USAN)
KEGG drug D06365

[Properties]
* Formula: C11H13F3OSi
* Exact mass: 246.0688
* Mol weight: 246.30

[Efficacy]
* Neuroprotectant, Acetylcholinesterase inhibitor

[Targets]
* ACHE

[Pathways of the targets]
* Cholinergic synapse (hsa04725)

[Classification]
* Target-based classification of drugs > Enzymes > Hydrolases (EC3) > Carboxylic-ester hydrolases > ACHE

[Cross-references]
* CAS: 132236-18-1
* PubChem: 47208022
